MRPL27 (mitochondrial ribosomal protein L27)
Signalling relations curated in SPIKE. Organism: Homo sapiens.

Upstream: E2F4 activates (+) MRPL27 by transcription regulation. CDTYPE:UNKNOWN_TRANSITION
CELLDESIGNER_TYPE: TRANSCRIPTIONGenerated from Curie catalysis cre1137 and reaction (re1137) [Calzone 2008, PMID 18319725]
Interacts with: RAB5IF (IP) [PMID 17353931]